Fatty acid desaturase 3 (gene FADS3, UniProt Q9Y5Q0, HMDBP08647, locus 11q12-q13.1); also called Cytochrome b5-related protein

Organism: Homo sapiens
EC: 1.14.19.-
Location: Endoplasmic reticulum membrane; Multi-pass membrane protein
General function: Involved in heme binding
Domains: FA_desaturase (PF00487), Cyt-b5 (PF00173)

Associated metabolites:
Heme

Gene Ontology:
Function: cation binding; iron ion binding; oxidoreductase activity, acting on paired donors, with incorporation or reduction of molecular oxygen; heme binding; oxidoreductase activity; oxidoreductase activity, acting on paired donors, with oxidation of a pair of donors resulting in the reduction of molecular oxygen to two molecules of water; transition metal ion binding; ion binding; catalytic activity; binding; metal ion binding
Process: lipid metabolic process; oxidation reduction; fatty acid biosynthetic process; fatty acid metabolic process; monocarboxylic acid metabolic process; carboxylic acid metabolic process; oxoacid metabolic process; organic acid metabolic process; cellular metabolic process; primary metabolic process; metabolic process

References:
PMID 15489334, PMID 16554811, PMID 10860662